MNXR181191: alcohol dehydrogenase [NAD(P)+]

Reaction: NADH (MNXM10) + (R)-(+)-citronellal (MNXM5387) = (1S,5S)-carveol (MNXM4886) + NAD(+) (MNXM8)
Not balanced or not checked.
Compounds:
- NADH (MNXM10; chebi:57945), C21H27N7O14P2, charge -2, SMILES NC(=O)C1=CN([C@@H]2O[C@H](COP(=O)([O-])OP(=O)([O-])OC[C@H]3O[C@@H](N4C=NC5=C4N=CN=C5N)[C@H](O)[C@@H]3O)[C@@H](O)[C@H]2O)C=CC1
- (R)-(+)-citronellal (MNXM5387; chebi:299), C10H18O, charge 0, SMILES CC(C)=CCC[C@@H](C)CC=O
- (1S,5S)-carveol (MNXM4886; chebi:232), C10H16O, charge 0, SMILES C=C(C)[C@H]1CC=C(C)[C@@H](O)C1
- NAD(+) (MNXM8; chebi:57540), C21H26N7O14P2, charge -1, SMILES NC(=O)C1=CC=C[N+]([C@@H]2O[C@H](COP(=O)([O-])OP(=O)([O-])OC[C@H]3O[C@@H](N4C=NC5=C4N=CN=C5N)[C@H](O)[C@@H]3O)[C@@H](O)[C@H]2O)=C1
EC numbers: 1.1.1.71 (alcohol dehydrogenase [NAD(P)(+)])

The same reaction in each source database:
- ModelSEED rxn35855 (alcohol dehydrogenase [NAD(P)+]; ALCOHOL-DEHYDROGENASE-NADP+-RXN.c.metaexp.CPD-10052_CPD-12885_NAD_NADH; alcohol dehydrogenase [NAD(P)]; alcohol:NAD(P)+ oxidoreductase; aldehyde reductase (NADPH/NADH); retinal reductase): NAD + 3 H+ + (4S,6S)-cis-Carveol = NADH + (R)-(+)-Citronellal
